CO2 <=> 3-Isochromanone
KEGG reaction R05539

[Equation]
CO2 <=> 3-Isochromanone

[Compounds]
CO2 (C00011, CO2)
3-Isochromanone (C07728, C9H8O2)
